# Zinc cation
KEGG compound C00038
Also called: Zn2+; Zn(II); Zinc ion

[Properties]
- Formula: Zn
- Exact mass: 63.9291
- Mol weight: 65.38

[Pathways]
- ABC transporters (map02010)
- Two-component system (map02020)
- Mineral absorption (map04978)
- Alzheimer disease (map05010)

[Networks]
- Alzheimer disease (nt06460)
- Pathways of neurodegeneration (nt06466)

[Cross-references]
- CAS: 23713-49-7
- PubChem: 3340
- ChEBI: 27363 29105
- PDB-CCD: ZN[PDBj]
- J-GLOBAL: J3.735D
